Moxalactam
Danio rerio, Comparative Toxicogenomics Database, MeSH D009070

Moxalactam results in increased expression of mRNA:
- cnnm2a, slc12a3 (PMID 29689360)

Effects on cell and tissue processes:
- Moxalactam affects embryonic morphogenesis, in Embryo, Nonmammalian (PMID 29689360)
